A compound

[Properties]
* Formula: C19H28O2
* Exact mass: 288.2089
* Mol weight: 288.42

This compound is 3beta-Hydroxy-5-androsten-16-one.
KEGG compound C15335
Also called: 5-Androsten-3beta-ol-16-one

[Cross-references]
* PubChem: 17396332
* ChEBI: 79837
* NIKKAJI: J2.793.685G
